# 5-Androstene-3,17-dione
KEGG compound C20252

Properties
Formula: C19H26O2
Exact mass: 286.1933
Mol weight: 286.41

Reactions
5-Androstene-3,17-dione <=> Androstenedione (R09955, EC 5.3.3.1)
Dehydroepiandrosterone + NAD+ <=> 5-Androstene-3,17-dione + NADH + H+ (R09957, EC 1.1.1.51)

Pathways
Steroid degradation (map00984)
Microbial metabolism in diverse environments (map01120)

Cross-references
CAS: 571-36-8
PubChem: 163311995
ChEBI: 83865
